Organism: Homo sapiens
Source: CORUM
Cell line: Hi5 cells
Purification: ion exchange chromatography
Reference: PMID 16962791

Subunits (2):
- CXCL12 (C-X-C motif chemokine ligand 12): Stromal cell-derived factor 1
- CXCR4 (C-X-C motif chemokine receptor 4): C-X-C chemokine receptor type 4

Complex: CXCL12-CXCR4 complex
Synonyms: CXCR4-SDF1A complex
Functions: G protein-coupled receptor signaling pathway; chemokine (C-X-C motif) ligand 12 signaling pathway; chemokine-mediated signaling pathway
